Ccdc146, Ift20 mouse PMID:39245651
Organism: Mus musculus
Type: Gene Ontology causal activity model

Steps, upstream to downstream:
1. activity of Ccdc146 [mutant phenotype: PMID 39245651]
   is causally upstream of or within single fertilization [mutant phenotype: PMID 39245651]

2. activity of Ccdc146 [mutant phenotype: PMID 39245651]
   is causally upstream of or within spermatogenesis [mutant phenotype: PMID 39245651]

3. activity of Ccdc146 [mutant phenotype: PMID 39245651]
   is causally upstream of or within step 4 (cell population proliferation) [mutant phenotype: PMID 39245651]

4. cell population proliferation
   occurs in: sperm [PMID 39245651]

5. activity of Ccdc146 [mutant phenotype: PMID 39245651]
   is causally upstream of or within sperm motility [mutant phenotype: PMID 39245651]

6. activity of Ccdc146 [mutant phenotype: PMID 39245651]
   is causally upstream of or within step 7 (cell morphogenesis) [mutant phenotype: PMID 39245651]

7. cell morphogenesis
   occurs in: sperm [PMID 39245651]

8. activity of Ccdc146 [mutant phenotype: PMID 39245651]
   is causally upstream of or within sperm flagellum assembly [mutant phenotype: PMID 39245651]

9. activity of Ccdc146 [mutant phenotype: PMID 39245651]
   is causally upstream of or within gene expression [mutant phenotype: PMID 39245651]

10. protein binding, enabled by Ccdc146 [physical interaction: PMID 39245651]

11. protein binding, enabled by Ift20 [sequence similarity: PMID 39245651]

Gene products: Ccdc146, Ift20